Caption: Metabolic pathway analysis in plasma samples: (A) RES, (B) PTS, (C) ISO
Paper: Exploration of Nutraceutical Potentials of Isorhapontigenin, Oxyresveratrol and Pterostilbene: A Metabolomic Approach. Yu Dai, et al. Int J Mol Sci. 2024 Oct;25(20). PMC11507072, F13
Pathway figure: Exploration of Nutraceutical Potentials of Isorhapontigenin, Oxyresveratrol and Pterostilbene: A Metabolomic Approach
